Organism: Homo sapiens
Source: PhosphoSitePlus regulatory sites

Modified sites with a known effect (1):
- Y260 phosphorylation: TARGIVVyTGDRTVM | domain E1-E2_ATPase | function: molecular association, regulation; phosphorylation | process: carcinogenesis, inhibited; transcription, inhibited; signaling pathway regulation | protein binding: Src (induced) | note: regulates phosphorylation of ERK, Src, Akt, EGFR, controls aerobic glycolysis | PMID 30120256

Protein: ATP1A1 (ATPase Na+/K+ transporting subunit alpha 1)
Protein type: EC 3.6.3.9; Hydrolase; Membrane protein, integral; Membrane protein, multi-pass; Transporter; Transporter, ion channel
UniProt: P05023
